siroheme biosynthetic process (GO:0019354) and heme biosynthetic process (GO:0006783)
Organism: Schizosaccharomyces pombe
Type: Gene Ontology causal activity model
Gene products: SPAP14E8.05c, SPCC417.11c, aim19, cox10, etp1, fip1, fxn1, hem1, hem12, hem13, hem14, hem15, hem2, hem25, hem3, hem4, kgd2, met1, met8, mrs3, mrs4, tsp0, ymc1

Steps, upstream to downstream:
1. glycine transmembrane transporter activity, enabled by hem25 [biological aspect of ancestor: GO_REF:0000033]
   glycine zwitterion (located in cytosol) => glycine zwitterion (located in mitochondrial matrix) [GO_REF:0000033]
   occurs in: mitochondrial inner membrane [GO_REF:0000024]
   part of: glycine import into mitochondrion (part of heme biosynthetic process) [GO_REF:0000033]

2. glycine transmembrane transporter activity, enabled by ymc1 [biological aspect of ancestor: GO_REF:0000033]
   glycine zwitterion (located in cytosol) => glycine zwitterion (located in mitochondrial matrix) [GO_REF:0000033]
   occurs in: mitochondrial inner membrane [GO_REF:0000024]
   part of: glycine import into mitochondrion (part of heme biosynthetic process) [GO_REF:0000024]

3. glutamate-1-semialdehyde 2,1-aminomutase activity, enabled by SPCC417.11c [match to sequence model: GO_REF:0000050]
   (S)-4-amino-5-oxopentanoic acid zwitterion (located in mitochondrial matrix) => 5-ammoniolevulinate (located in mitochondrial matrix) [GO_REF:0000050]
   occurs in: mitochondrion [PMID 16823372]
   part of: tetrapyrrole metabolic process [GO_REF:0000111]

4. dihydrolipoyllysine-residue succinyltransferase activity, enabled by kgd2 [biological aspect of ancestor: GO_REF:0000033]
   occurs in: mitochondrion [GO_REF:0000033, PMID 16823372]
   output: succinyl-CoA(5-) (located in mitochondrial matrix) [GO_REF:0000033]
   part of: tricarboxylic acid cycle [GO_REF:0000033, PMID 37164017]

5. 5-aminolevulinate synthase activity, enabled by hem1 [biological aspect of ancestor, mutant phenotype: GO_REF:0000033, PMID 25733668]
   glycine zwitterion (located in mitochondrial matrix) + succinyl-CoA(5-) (located in mitochondrial matrix) => coenzyme A(4-) (located in mitochondrial matrix) + 5-ammoniolevulinate (located in mitochondrial matrix) [GO_REF:0000033, PMID 25733668]
   occurs in: mitochondrial matrix [GO_REF:0000024]
   part of: heme biosynthetic process [GO_REF:0000033, PMID 25733668]

6. 5-aminolevulinic acid transmembrane transporter activity, enabled by tsp0 [sequence similarity: GO_REF:0000024]
   5-ammoniolevulinate (located in mitochondrial matrix) => 5-ammoniolevulinate (located in cytosol) [GO_REF:0000024]
   occurs in: mitochondrial outer membrane [GO_REF:0000033]
   part of: heme biosynthetic process [PMID 36947867]

7. porphobilinogen synthase activity, enabled by hem2 [biological aspect of ancestor: GO_REF:0000033]
   5-ammoniolevulinate (located in cytosol) => porphobilinogen(1-) (located in cytosol) [GO_REF:0000033]
   occurs in: cytosol [GO_REF:0000033, PMID 16823372]
   part of: heme biosynthetic process [GO_REF:0000033]

8. hydroxymethylbilane synthase activity, enabled by hem3 [biological aspect of ancestor: GO_REF:0000033]
   porphobilinogen(1-) (located in cytosol) => preuroporphyrinogen(8-) (located in cytosol) + ammonium (located in cytosol) [GO_REF:0000033]
   occurs in: cytosol [GO_REF:0000024]
   part of: heme biosynthetic process [GO_REF:0000033]

9. uroporphyrinogen-III synthase activity, enabled by hem4 [biological aspect of ancestor: GO_REF:0000033]
   preuroporphyrinogen(8-) (located in cytosol) => uroporphyrinogen III(8-) (located in cytosol) [GO_REF:0000033]
   occurs in: cytosol [GO_REF:0000033, PMID 16823372]
   part of: heme biosynthetic process [GO_REF:0000002]

10. uroporphyrin-III C-methyltransferase activity, enabled by met1 [biological aspect of ancestor: GO_REF:0000033]
   uroporphyrinogen III(8-) (located in cytosol) + S-adenosyl-L-methionine zwitterion (located in cytosol) => S-adenosyl-L-homocysteine zwitterion (located in cytosol) + precorrin-2(7-) (located in cytosol) [GO_REF:0000033]
   occurs in: cytosol [GO_REF:0000111]
   part of: siroheme biosynthetic process [GO_REF:0000033]

11. precorrin-2 dehydrogenase activity, enabled by met8 [biological aspect of ancestor: GO_REF:0000033]
   precorrin-2(7-) (located in cytosol) => sirohydrochlorin(8-) (located in cytosol) [GO_REF:0000033]
   occurs in: cytosol [PMID 16823372]
   part of: siroheme biosynthetic process [GO_REF:0000033]

12. uroporphyrinogen decarboxylase activity, enabled by hem12 [biological aspect of ancestor: GO_REF:0000033]
   uroporphyrinogen III(8-) (located in cytosol) => coproporphyrinogen III(4-) (located in cytosol) [GO_REF:0000033]
   occurs in: cytosol [GO_REF:0000033, PMID 16823372]
   part of: heme biosynthetic process [GO_REF:0000024]

13. coproporphyrinogen oxidase activity, enabled by hem13 [biological aspect of ancestor: GO_REF:0000033]
   coproporphyrinogen III(4-) (located in cytosol) => protoporphyrinogen(2-) (located in cytosol) [GO_REF:0000033]
   occurs in: cytosol [PMID 16823372]
   part of: heme biosynthetic process [GO_REF:0000033, PMID 28377506]

14. activity of SPAP14E8.05c [no data found: GO_REF:0000015]
   protoporphyrinogen(2-) (located in cytosol) => protoporphyrinogen(2-) (located in mitochondrial matrix) [GO_REF:0000015, PMID 25157825]
   occurs in: mitochondrial inner membrane [GO_REF:0000024]
   part of: heme biosynthetic process [PMID 25157825]

15. activity of aim19 [no data found: GO_REF:0000015]
   protoporphyrinogen(2-) (located in cytosol) => protoporphyrinogen(2-) (located in mitochondrial matrix) [PMID 25157825]
   occurs in: mitochondrion [PMID 16823372]
   part of: heme biosynthetic process [PMID 25157825]

16. protoporphyrinogen oxidase activity, oxygen as acceptor, enabled by hem14 [biological aspect of ancestor: GO_REF:0000033]
   protoporphyrinogen(2-) (located in mitochondrial matrix) => hydrogen peroxide (located in mitochondrial matrix) + protoporphyrin(2-) (located in mitochondrial inner membrane) [GO_REF:0000033]
   occurs in: matrix side of mitochondrial inner membrane [GO_REF:0000024]
   part of: heme biosynthetic process [GO_REF:0000036]

17. high-affinity ferrous iron transmembrane transporter activity, enabled by fip1 (part of high-affinity iron permease complex) [genetic interaction: PMID 8995275]
   occurs in: plasma membrane [GO_REF:0000033]
   output: iron(2+) (located in cytosol) [PMID 8995275]
   part of: reductive iron assimilation [PMID 8995275]

18. iron ion transmembrane transporter activity, enabled by mrs4 [sequence similarity: GO_REF:0000024]
   iron(2+) (located in cytosol) => iron(2+) (located in mitochondrial matrix) [GO_REF:0000024]
   occurs in: mitochondrial inner membrane [GO_REF:0000024]
   part of: iron import into the mitochondrion (part of heme biosynthetic process) [GO_REF:0000024]

19. ferrous iron transmembrane transporter activity, enabled by mrs3 [biological aspect of ancestor: GO_REF:0000033]
   iron(2+) (located in cytosol) => iron(2+) (located in mitochondrial matrix) [GO_REF:0000033]
   occurs in: mitochondrial inner membrane [GO_REF:0000024]
   part of: iron import into the mitochondrion (part of heme biosynthetic process) [GO_REF:0000033]

20. sirohydrochlorin ferrochelatase activity, enabled by met8 [evidence: GO_REF:0000116]
   iron(2+) (located in cytosol) + sirohydrochlorin(8-) (located in cytosol) => siroheme(8-) (located in cytosol) [GO_REF:0000116]
   occurs in: cytosol [PMID 16823372]
   part of: siroheme biosynthetic process [GO_REF:0000033]

21. iron chaperone activity, enabled by fxn1 [biological aspect of ancestor: GO_REF:0000033]
   input: iron(2+) (located in mitochondrial matrix) [GO_REF:0000033]
   occurs in: mitochondrial matrix [GO_REF:0000024]
   part of: heme biosynthetic process [PMID 27026703]
   provides input for step 22 (hem15 protoporphyrin ferrochelatase activity) [biological aspect of ancestor: GO_REF:0000033]

22. protoporphyrin ferrochelatase activity, enabled by hem15 [biological aspect of ancestor: GO_REF:0000033]
   iron(2+) (located in mitochondrial matrix) + protoporphyrin(2-) (located in mitochondrial inner membrane) => ferroheme b(2-) (located in mitochondrial matrix) [GO_REF:0000033]
   occurs in: matrix side of mitochondrial inner membrane [GO_REF:0000024]
   part of: heme biosynthetic process [GO_REF:0000033]

23. protoheme IX farnesyltransferase activity, enabled by cox10 [biological aspect of ancestor: GO_REF:0000033]
   ferroheme b(2-) (located in mitochondrial matrix) + 2-trans,6-trans-farnesyl diphosphate(3-) (located in mitochondrial matrix) => ferroheme o(2-) (located in mitochondrial matrix) + diphosphate(3-) (located in mitochondrial matrix) [GO_REF:0000033]
   occurs in: matrix side of mitochondrial inner membrane [GO_REF:0000024]
   part of: heme A biosynthetic process [GO_REF:0000033, PMID 11248251]

24. NADPH-hemoprotein reductase activity, enabled by etp1 [mutant phenotype: PMID 11248251]
   ferroheme o(2-) (located in mitochondrial matrix) => ferroheme a(2-) (located in mitochondrial matrix) [PMID 11248251]
   occurs in: mitochondrial matrix [PMID 11248251]
   part of: heme A biosynthetic process [GO_REF:0000033, PMID 11248251]